MNXR204093: reaction in the MetaNetX namespace

Reaction: FADH2 (MNXM1105762) + 2-Keto-L-gluconate (MNXM1368338) + H(+) (MNXM1) = FAD (MNXM1364149) + D-gluconate (MNXM341)
Mass and charge balanced.

The same reaction in each source database:
- VMH AC2DHOR: Flavin adenine dinucleotide oxidized + D-gluconate => Flavin adenine dinucleotide reduced + 2-Dehydro-D-gluconate
